MIBiG BGC0001017: microcystin LR

Organism: Microcystis aeruginosa PCC 7806 (NCBI taxon 267872)
Biosynthetic class: NRPS, Type I (thioesterases mcyC (Type I); release by hydrolysis); PKS, Type I
Locus: AF183408.1. Evidence linking the locus to the compound: Knock-out studies
Annotation: completeness complete, quality questionable.

This cyclic peptide is an inhibitor of eukaryotic protein phosphatases type 1 and 2A. Synthesized nonribosomally by NRPS, PKS and hybrid PKS-NRPS enzymes, the microcystins contain a number of unusual amino acid residues, including the L-amino polyketide moiety Adda (3-amino-9-methoxy-2,6,8-trimethyl-10-phenyl-4,6-decadienoic acid).

Compounds
- microcystin LR: C49H74N10O12, 994.5488 Da; SMILES C[C@H]1[C@@H](NC(=O)[C@@H](NC(=O)[C@H]([C@@H](NC(=O)[C@@H](NC(=O)[C@H](NC(=O)C(=C)N(C(=O)CC[C@@H](NC1=O)C(=O)O)C)C)CC(C)C)C(=O)O)C)CCCN=C(N)N)/C=C/C(=C/[C@H](C)[C@H](CC2=CC=CC=C2)OC)/C; bioactivity: cytotoxic, inhibitor; database ids pubchem:445434, chebi:6925, chembl:CHEMBL444092, chemspider:4941647, npatlas:NPA0593

Assembly line
Module 0 on mcyG (NRPS type1): adenylation selecting cinnamic acid [Structure-based inference; Homology]
Module 3 on mcyE (NRPS type1): condensation (LCL) - adenylation selecting D-glutamic acid branched [Structure-based inference [doi:10.1021/ja00013a066, doi:10.1016/S0723-2020(11)80184-0, doi:10.1042/BJ20030396]]
Module 6 on mcyA (NRPS type1): adenylation selecting serine [Structure-based inference [doi:10.1046/j.1365-2958.1997.6131982.x, doi:10.1074/jbc.M606986200]] - methyltransferase
Module 7 on mcyA (NRPS type1): condensation (DCL) - adenylation selecting alanine [Structure-based inference [doi:10.1016/j.chembiol.2016.03.011, doi:10.1016/S0723-2020(11)80184-0]] - epimerase
Module 8 on mcyB (NRPS type1): condensation (DCL) - adenylation selecting leucine, valine, tyrosine, isoleucine, glycine [ATP-PPi exchange assay [doi:10.1016/j.chembiol.2016.03.011]]
Module 9 on mcyB (NRPS type1): condensation (LCL) - adenylation selecting 3S-methyl-D-aspartic acid branched, D-aspartic acid branched [Structure-based inference; Feeding study]
Module 10 on mcyC (NRPS type1): condensation (LCL) - adenylation selecting valine, leucine, isoleucine, arginine, glycine, lysine [ATP-PPi exchange assay [doi:10.1016/j.chembiol.2016.03.011]]
Module 1 on mcyG (PKS modular): ketosynthase - acyltransferase - ketoreductase - methyltransferase - ACP
Module 2 on mcyE (PKS modular): ketosynthase - acyltransferase - methyltransferase
Module 5 on mcyD (PKS trans at): ketosynthase - dehydratase - ketoreductase - methyltransferase - ACP
Module 6 on mcyD (PKS modular): ketosynthase - acyltransferase - dehydratase - ketoreductase - ACP

Genes, in cluster order
- dnaN (AAF00953.1): DNA polymerase III beta subunit. EC 2.7.7.7
- mcyJ (AAF00954.1): mcyJ. role: tailoring (shown by knock-out); domain order oMT
- mcyI (AAF00955.1): mcyI. role: tailoring (shown by activity assay); domains 2-Hacid_dh_C
- mcyH (AAF00956.1): mcyH. role: transport (shown by knock-out)
- mcyG (AAF00957.1): mcyG. predicted role: biosynthetic; domain order AMP-binding - PCP - PKS_KS(Hybrid-KS) - PKS_AT - cMT - PKS_KR - PKS_PP
- mcyF (AAF00963.1): mcyF
- mcyE (AAF00958.1): mcyE. predicted role: biosynthetic; domain order PKS_KS(Hybrid-KS) - PKS_AT - PP-binding - cMT - Aminotran_3 - Condensation_LCL - AMP-binding - PCP - Condensation_LCL
- mcyD (AAF00959.1): mcyD. role: scaffold biosynthesis (shown by knock-out); domain order PKS_KS(Hybrid-KS) - PKS_DH2 - cMT - PKS_KR - PKS_PP - PKS_KS(Hybrid-KS) - PKS_AT - PKS_DH2 - PKS_KR - PKS_PP
- mcyA (AAF00960.1): mcyA. role: scaffold biosynthesis (shown by knock-out); domain order AMP-binding - nMT - PCP - Condensation_DCL - AMP-binding - PCP - Epimerization - TIGR01720 - NRPS-COM_Cterm
- mcyB (AAF00961.1): mcyB. role: scaffold biosynthesis (shown by knock-out); domain order NRPS-COM_Nterm - Condensation_DCL - AMP-binding - PCP - Condensation_LCL - AMP-binding - PCP
- mcyC (AAF00962.1): mcyC. predicted role: biosynthetic; domain order Condensation_LCL - AMP-binding - PCP - Thioesterase
- uma1 (AAF00964.1): uma1
- uma2 (AAF00965.1): uma2
- uma3 (AAF00966.1): uma3
- uma4 (AAF00967.1): uma4. predicted role: other
- uma5 (AAF00968.1): uma5
- uma6 (AAF00969.1): uma6

References: PMID 11033079, PMID 12713441, PMID 15528494, PMID 17142460, PMID 17163649, PMID 27105282, PMID 28570054, doi:10.1021/ja00013a066, doi:10.1016/S0723-2020(11)80184-0, doi:10.1042/BJ20030396, doi:10.1046/j.1365-2958.1997.6131982.x, doi:10.1074/jbc.M606986200, doi:10.1016/j.chembiol.2016.03.011